Terpene metabolism in Rhizophora stylosa (Bakau) (Red mangrove)

Class: Terpene metabolism

Member: Germanicol synthase, gene M1, UniProt A8C980, EC 5.4.99.34
  (S)-2,3-epoxysqualene => germanicol [RHEA:31003] PMID:17803686
  (S)-2,3-epoxysqualene => beta-amyrin [RHEA:31007] PMID:17803686
  (S)-2,3-epoxysqualene => lupeol [RHEA:31383] PMID:17803686
  Evidence for the pathway: curator inference (PMID:17803686)
Member: Taraxerol synthase, gene M2, UniProt A8C981, EC 5.4.99.35
  (S)-2,3-epoxysqualene => taraxerol [RHEA:30431] PMID:17803686
  (S)-2,3-epoxysqualene => beta-amyrin [RHEA:31007] PMID:17803686
  (S)-2,3-epoxysqualene => lupeol [RHEA:31383] PMID:17803686
  Evidence for the pathway: curator inference (PMID:17803686)
